purine de novo synthesis in an organism that the file does not name
Subsystem of OptFlux repository model iJK849, a genome-scale metabolic model of an organism that the file does not name. It holds 14 reactions.

- gln + prpp + H2O => 5pr + Diphosphate + glu in the cytosol. amidophosphoribosyltransferase, no gene assigned.
- 5pr + gly + ATP C10H12N5O13P3 => ADP C10H12N5O10P2 + Phosphate + gar in the cytosol. GAR synthase, no gene assigned.
- gar + fthf => fgar + thf in the cytosol. FGAR, no gene assigned.
- ATP C10H12N5O13P3 + fgar + gln + H2O => ADP C10H12N5O10P2 + Phosphate + glu + fgam in the cytosol. FGAM synthetase, no gene assigned.
- ATP C10H12N5O13P3 + fgam => ADP C10H12N5O10P2 + Phosphate + air in the cytosol. PURM, no gene assigned.
- air + CO2 <=> cair in the cytosol. PAICS, no gene assigned.
- ATP C10H12N5O13P3 + cair + asp <=> ADP C10H12N5O10P2 + Phosphate + saicar in the cytosol. PURC, no gene assigned.
- saicar <=> fum + 5-Amino-1-(5-Phospho-D-ribosyl)imidazole-4-carboxamide in the cytosol. PURB, no gene assigned.
- faicar => IMP C10H11N4O8P + H2O in the cytosol. IMP cyclohydrolase, no gene assigned.
- IMP C10H11N4O8P + NAD+ + H2O => xmp + NADH + H+ in the cytosol. IMP dehydrogenase, no gene assigned.
- ATP C10H12N5O13P3 + xmp + gln + H2O => AMP C10H12N5O7P + Diphosphate + GMP C10H12N5O8P + glu in the cytosol. GMP synthase, no gene assigned.
- ATP C10H12N5O13P3 + GMP C10H12N5O8P <=> ADP C10H12N5O10P2 + GDP C10H12N5O11P2 in the cytosol. guanylate kinase, no gene assigned.
- ATP C10H12N5O13P3 + DGMP C10H12N5O7P <=> ADP C10H12N5O10P2 + DGDP C10H12N5O10P2 in the cytosol. guanylate kinase, no gene assigned.
- thrdx + ADP C10H12N5O10P2 <=> DADP C10H12N5O9P2 + thrdxdis + H2O in the cytosol. RPRADP, no gene assigned.